L-lysine biosynthesis via DAP pathway in Buchnera aphidicola subsp. Schizaphis graminum (strain Sg)

Class: Amino-acid biosynthesis

Sub-pathway: (S)-tetrahydrodipicolinate from L-aspartate
Step 1 of 4: Bifunctional aspartokinase/homoserine dehydrogenase, gene thrA (BUsg_188), UniProt Q8K9U9, EC 2.7.2.4, 1.1.1.3
  L-aspartate 4-semialdehyde + NADPH + H(+) => L-homoserine + NADP(+) [RHEA:15761]
  L-aspartate 4-semialdehyde + NADH + H(+) => L-homoserine + NAD(+) [RHEA:15757]
  L-aspartate + ATP => 4-phospho-L-aspartate + ADP [RHEA:23776]
  Cofactors: a metal cation
  Evidence for the pathway: by similarity
Step 2 of 4: Aspartate-semialdehyde dehydrogenase, gene asd (BUsg_433), UniProt Q8K9B5, EC 1.2.1.11
  L-aspartate 4-semialdehyde + phosphate + NADP(+) = 4-phospho-L-aspartate + NADPH + H(+) [RHEA:24284]
  Function: Catalyzes the NADPH-dependent formation of L-aspartate-semialdehyde (L-ASA) by the reductive dephosphorylation of L-aspartyl-4-phosphate.
  Evidence for the pathway: by sequence model
Step 3 of 4: 4-hydroxy-tetrahydrodipicolinate synthase, gene dapA (BUsg_088), UniProt Q8KA24, EC 4.3.3.7
  L-aspartate 4-semialdehyde + pyruvate = (2S,4S)-4-hydroxy-2,3,4,5-tetrahydrodipicolinate + H2O + H(+) [RHEA:34171]
  Location: Cytoplasm
  Function: Catalyzes the condensation of (S)-aspartate-beta-semialdehyde [(S)-ASA] and pyruvate to 4-hydroxy-tetrahydrodipicolinate (HTPA).
  Evidence for the pathway: by sequence model
Step 4 of 4: 4-hydroxy-tetrahydrodipicolinate reductase, gene dapB (BUsg_139), UniProt Q8K9Z5, EC 1.17.1.8
  (S)-2,3,4,5-tetrahydrodipicolinate + NAD(+) + H2O = (2S,4S)-4-hydroxy-2,3,4,5-tetrahydrodipicolinate + NADH + H(+) [RHEA:35323]
  (S)-2,3,4,5-tetrahydrodipicolinate + NADP(+) + H2O = (2S,4S)-4-hydroxy-2,3,4,5-tetrahydrodipicolinate + NADPH + H(+) [RHEA:35331]
  Location: Cytoplasm
  Evidence for the pathway: by sequence model

Sub-pathway: LL-2,6-diaminopimelate from (S)-tetrahydrodipicolinate (succinylase route)
Step 1 of 3: 2,3,4,5-tetrahydropyridine-2,6-dicarboxylate N-succinyltransferase, gene dapD (BUsg_223), UniProt O85290, EC 2.3.1.117
  (S)-2,3,4,5-tetrahydrodipicolinate + succinyl-CoA + H2O = (S)-2-succinylamino-6-oxoheptanedioate + CoA [RHEA:17325]
  Location: Cytoplasm
  Evidence for the pathway: by sequence model
Step 2 of 3: Acetylornithine/succinyldiaminopimelate aminotransferase, gene argD (BUsg_515), UniProt P59086, EC 2.6.1.11, 2.6.1.17
  N(2)-acetyl-L-ornithine + 2-oxoglutarate = N-acetyl-L-glutamate 5-semialdehyde + L-glutamate [RHEA:18049]
  N-succinyl-(2S,6S)-2,6-diaminopimelate + 2-oxoglutarate = (S)-2-succinylamino-6-oxoheptanedioate + L-glutamate [RHEA:11960]
  Cofactors: pyridoxal 5'-phosphate
  Location: Cytoplasm
  Evidence for the pathway: by sequence model
Step 3 of 3: Succinyl-diaminopimelate desuccinylase, gene dapE (BUsg_087), UniProt Q8KA25, EC 3.5.1.18
  N-succinyl-(2S,6S)-2,6-diaminopimelate + H2O = (2S,6S)-2,6-diaminopimelate + succinate [RHEA:22608]
  Cofactors: Zn(2+), Co(2+)
  Function: Catalyzes the hydrolysis of N-succinyl-L,L-diaminopimelic acid (SDAP), forming succinate and LL-2,6-diaminopimelate (DAP), an intermediate involved in the bacterial biosynthesis of lysine and meso-diaminopimelic acid, an essential component of bacterial cell walls.
  Evidence for the pathway: by sequence model

Sub-pathway: DL-2,6-diaminopimelate from LL-2,6-diaminopimelate
Step 1 of 1: Diaminopimelate epimerase, gene dapF (BUsg_568), UniProt Q8K901, EC 5.1.1.7
  (2S,6S)-2,6-diaminopimelate = meso-2,6-diaminopimelate [RHEA:15393]
  Location: Cytoplasm
  Evidence for the pathway: by sequence model

Sub-pathway: L-lysine from DL-2,6-diaminopimelate
Step 1 of 1: Diaminopimelate decarboxylase, gene lysA (BUsg_423), UniProt Q8K9C4, EC 4.1.1.20
  meso-2,6-diaminopimelate + H(+) = L-lysine + CO2 [RHEA:15101]
  Cofactors: pyridoxal 5'-phosphate
  Function: Specifically catalyzes the decarboxylation of meso-diaminopimelate (meso-DAP) to L-lysine.
  Evidence for the pathway: by sequence model
